Ndufa13: innate immunity interactions
Curated in InnateDB. Organism: Mus musculus.

- TRAF4 physically interacts with Ndufa13 (physical interaction). two hybrid, PMID 16969126